Characterised fungal biosynthetic genes: guanacastepene U (FunBGCs)

Organism: Candolleomyces candolleanus

Genes, in cluster order
- psaD (WKM69310.1): terpene synthase PsaD

References: PMID 37439572